Curated chemical-gene interactions, Comparative Toxicogenomics Database (part 3 of 4)
Organism: Homo sapiens

- Acetylcysteine inhibits the reaction [the compound affects glutathione metabolic process], in Lymphocytes, Cell Line, Tumor (PMID 26257840)
- Acetylcysteine inhibits the reaction [[the compound affects glutathione metabolic process] which results in decreased abundance of Glutathione], in Lymphocytes, Cell Line, Tumor (PMID 26257840)
- the compound affects glutathione metabolic process, in Lymphocytes, Cell Line, Tumor (PMID 26257840)
- [the compound affects glutathione metabolic process] which results in decreased abundance of Glutathione, in Lymphocytes, Cell Line, Tumor (PMID 26257840)
- the compound results in increased glutathione metabolic process, in Neural Stem Cells, Cell Line, Tumor (PMID 36058312)
- [the compound results in increased glutathione metabolic process] which results in increased abundance of Glutathione, in Neural Stem Cells, Cell Line, Tumor (PMID 36058312)
- Acetylcysteine inhibits the reaction [[the compound affects hydrogen peroxide metabolic process] which results in increased abundance of Hydrogen Peroxide], in MCF-7 Cells (PMID 33930485)
- Acetylcysteine inhibits the reaction [[the compound affects hydrogen peroxide metabolic process] which results in increased abundance of Hydrogen Peroxide], in Breast, Cell Line, Tumor (PMID 33930485)
- the compound affects hydrogen peroxide metabolic process, in MCF-7 Cells (PMID 33930485)
- the compound affects hydrogen peroxide metabolic process, in Breast, Cell Line, Tumor (PMID 33930485)
- [the compound affects hydrogen peroxide metabolic process] which results in increased abundance of Hydrogen Peroxide, in MCF-7 Cells (PMID 33930485)
- [the compound affects hydrogen peroxide metabolic process] which results in increased abundance of Hydrogen Peroxide, in Breast, Cell Line, Tumor (PMID 33930485)
- the compound affects inflammatory response, in Cell Line, Tumor (PMID 23416140)
- [CHD8 protein affects the susceptibility to the compound] which affects kynurenic acid metabolic process, in Neural Stem Cells, Cell Line (PMID 34259569)
- [[CHD8 protein affects the susceptibility to the compound] which affects kynurenic acid metabolic process] which affects the abundance of Kynurenic Acid, in Neural Stem Cells, Cell Line (PMID 34259569)
- [CHD8 protein affects the susceptibility to the compound] which affects lactate metabolic process, in Neural Stem Cells, Cell Line (PMID 34259569)
- [[CHD8 protein affects the susceptibility to the compound] which affects lactate metabolic process] which affects the abundance of Lactic Acid, in Neural Stem Cells, Cell Line (PMID 34259569)
- the compound results in decreased learned vocalization behavior or vocal learning (PMID 33540251)
- the compound inhibits the reaction [APOE protein polymorphism affects learning] (PMID 30656380)
- Acetylcysteine inhibits the reaction [[the compound affects lipid catabolic process] which results in increased abundance of Malondialdehyde], in MCF-7 Cells (PMID 33930485)
- Acetylcysteine inhibits the reaction [[the compound affects lipid catabolic process] which results in increased abundance of Malondialdehyde], in Breast, Cell Line, Tumor (PMID 33930485)
- the compound affects lipid catabolic process, in MCF-7 Cells (PMID 33930485)
- the compound affects lipid catabolic process, in Breast, Cell Line, Tumor (PMID 33930485)
- [the compound affects lipid catabolic process] which results in increased abundance of Malondialdehyde, in MCF-7 Cells (PMID 33930485)
- [the compound affects lipid catabolic process] which results in increased abundance of Malondialdehyde, in Breast, Cell Line, Tumor (PMID 33930485)
- Acetylcysteine inhibits the reaction [the compound results in increased lipid oxidation], in Lymphocytes, Cell Line, Tumor (PMID 26257840)
- Acetylcysteine inhibits the reaction [[the compound results in increased lipid oxidation] which results in increased abundance of Malondialdehyde], in Lymphocytes, Cell Line, Tumor (PMID 26257840)
- the compound results in increased lipid oxidation, in Lymphocytes, Cell Line, Tumor (PMID 26257840)
- [the compound results in increased lipid oxidation] which results in increased abundance of Malondialdehyde, in Lymphocytes, Cell Line, Tumor (PMID 26257840)
- the compound results in increased membrane lipid catabolic process, in Lymphocytes, Cells, Cultured (PMID 26519479)
- coenzyme Q10 inhibits the reaction [the compound results in increased membrane lipid catabolic process], in Lymphocytes, Cells, Cultured (PMID 26519479)
- [Melatonin co-treated with coenzyme Q10 co-treated with vinpocetine] inhibits the reaction [the compound results in increased membrane lipid catabolic process], in Lymphocytes, Cells, Cultured (PMID 26519479)
- Melatonin inhibits the reaction [the compound results in increased membrane lipid catabolic process], in Lymphocytes, Cells, Cultured (PMID 26519479)
- the compound results in decreased memory, in Brain (PMID 27773359)
- the compound results in increased mitochondrial calcium ion homeostasis, in Skin, Keratinocytes, Cell Line (PMID 26435000)
- the compound affects mitotic cell cycle, in A549 Cells (PMID 30981936)
- [the compound affects mitotic cell cycle] which results in decreased mitotic S phase, in A549 Cells (PMID 30981936)
- the compound results in decreased necrotic cell death, in Breast, Cell Line, Tumor (PMID 39832751)
- the compound results in increased necrotic cell death, in Chorionic Villi, Trophoblasts (PMID 28549829)
- the compound results in increased negative regulation of ATP biosynthetic process, in Induced Pluripotent Stem Cells (PMID 28112198)
- [the compound co-treated with decamethrin co-treated with polymarcine co-treated with Glyphosate] inhibits the reaction [Cisplatin results in increased negative regulation of cell population proliferation], in Neuroglia, Cell Line, Tumor (PMID 32800223)
- [the compound co-treated with decamethrin co-treated with polymarcine co-treated with Glyphosate] inhibits the reaction [Fluorouracil results in increased negative regulation of cell population proliferation], in Neuroglia, Cell Line, Tumor (PMID 32800223)
- [the compound co-treated with decamethrin co-treated with polymarcine co-treated with Glyphosate] inhibits the reaction [Temozolomide results in increased negative regulation of cell population proliferation], in Neuroglia, Cell Line, Tumor (PMID 32800223)
- [the compound co-treated with decamethrin co-treated with polymarcine co-treated with Glyphosate] results in increased negative regulation of cell population proliferation, in Neuroglia, Cell Line, Tumor (PMID 32800223)
- the compound results in increased negative regulation of cell population proliferation, in Liver, Hematopoietic Stem Cells (PMID 26198043)
- the compound results in increased negative regulation of cell population proliferation, in HEK293 Cells (PMID 29555536)
- the compound results in increased negative regulation of cell population proliferation, in Induced Pluripotent Stem Cells (PMID 32949729)
- the compound results in increased negative regulation of cell population proliferation, in Neural Stem Cells (PMID 32949729)
- the compound results in increased negative regulation of cell population proliferation, in Lung, Cell Line, Tumor (PMID 33078895)
- the compound results in increased negative regulation of cell population proliferation, in A549 Cells (PMID 24215065)
- the compound results in increased negative regulation of cell population proliferation, in HT29 Cells (PMID 24215065)
- the compound results in increased negative regulation of cell population proliferation, in MCF-7 Cells (PMID 24215065)
- the compound results in increased negative regulation of cellular metabolic process, in Keratinocytes, Cell Line (PMID 30765052)
- the compound results in increased negative regulation of cellular metabolic process, in Fibroblasts, Cells, Cultured (PMID 30765052)
- the compound results in increased negative regulation of cellular metabolic process, in Neural Stem Cells, Cell Line, Tumor (PMID 36058312)
- the compound results in increased negative regulation of mitochondrial fusion, in Induced Pluripotent Stem Cells (PMID 28112198)
- the compound results in increased negative regulation of mitochondrial membrane potential, in Induced Pluripotent Stem Cells (PMID 28112198)
- the compound results in increased negative regulation of mitotic cell cycle, in Liver, Hematopoietic Stem Cells (PMID 26198043)
- the compound results in increased negative regulation of mitotic cell cycle, in Lung, Cell Line, Tumor (PMID 29893964)
- the compound results in increased negative regulation of neuron projection development, in Pluripotent Stem Cells, Neurites (PMID 28369648)
- [AG 1879 co-treated with Fulvestrant] inhibits the reaction [the compound results in increased negative regulation of protein localization to plasma membrane], in MCF-7 Cells (PMID 32956863)
- [AG 1879 co-treated with Fulvestrant] inhibits the reaction [[the compound results in increased negative regulation of protein localization to plasma membrane] which affects the localization of CDH1 protein], in MCF-7 Cells (PMID 32956863)
- [AG 1879 co-treated with Fulvestrant] inhibits the reaction [[the compound results in increased negative regulation of protein localization to plasma membrane] which affects the localization of CTNNB1 protein], in MCF-7 Cells (PMID 32956863)
- the compound results in increased negative regulation of protein localization to plasma membrane, in MCF-7 Cells (PMID 32956863)
- [the compound results in increased negative regulation of protein localization to plasma membrane] which affects the localization of CDH1 protein, in MCF-7 Cells (PMID 32956863)
- [the compound results in increased negative regulation of protein localization to plasma membrane] which affects the localization of CTNNB1 protein, in MCF-7 Cells (PMID 32956863)
- the compound results in increased negative regulation of reactive oxygen species biosynthetic process, in Macrophages (PMID 35395341)
- the compound results in increased neuron development, in Induced Pluripotent Stem Cells, Neural Stem Cells, Neurons (PMID 33011216)
- the compound results in decreased neuron projection arborization, in Induced Pluripotent Stem Cells, Neural Stem Cells, Neurons (PMID 33011216)
- the compound results in decreased neuron projection extension, in Fetus, Mesencephalon, Cell Line, Transformed (PMID 29859868)
- the compound results in increased positive regulation of actin cytoskeleton reorganization, in Mammary Glands, Human, Cell Line, Tumor (PMID 32956863)
- the compound results in increased positive regulation of actin cytoskeleton reorganization, in MCF-7 Cells (PMID 32956863)
- the compound results in increased positive regulation of angiogenesis, in MCF-7 Cells, Heterografts (PMID 32526215)
- [the compound co-treated with decamethrin co-treated with polymarcine co-treated with Glyphosate] inhibits the reaction [Cisplatin results in increased positive regulation of apoptotic process], in Neuroglia, Cell Line, Tumor (PMID 32800223)
- [the compound co-treated with decamethrin co-treated with polymarcine co-treated with Glyphosate] inhibits the reaction [Fluorouracil results in increased positive regulation of apoptotic process], in Neuroglia, Cell Line, Tumor (PMID 32800223)
- [the compound co-treated with decamethrin co-treated with polymarcine co-treated with Glyphosate] inhibits the reaction [Temozolomide results in increased positive regulation of apoptotic process], in Neuroglia, Cell Line, Tumor (PMID 32800223)
- [the compound results in increased abundance of Reactive Oxygen Species] which affects positive regulation of apoptotic process, in Cell Line, Tumor (PMID 23416140)
- the compound results in increased positive regulation of apoptotic process, in Neural Stem Cells, Cell Line, Tumor (PMID 26070385, 36058312)
- the compound results in increased positive regulation of apoptotic process, in Lung, Cell Line, Tumor (PMID 29893964)
- PINK1 protein inhibits the reaction [the compound results in increased positive regulation of apoptotic process], in Neural Stem Cells, Cell Line, Tumor (PMID 26070385)
- PRKN protein inhibits the reaction [the compound results in increased positive regulation of apoptotic process], in Neural Stem Cells, Cell Line, Tumor (PMID 26070385)
- the compound results in increased positive regulation of blood-brain barrier permeability, in Cerebral Cortex, Capillaries, Endothelial Cells, Cell Line (PMID 36167171)
- the compound results in increased positive regulation of blood vessel branching, in Endothelial Cells, Cell Line (PMID 32526215)
- the compound results in increased positive regulation of cell death, in Myeloid Progenitor Cells, Cell Line, Tumor (PMID 26299976)
- the compound results in increased positive regulation of cell death, in Blood, Leukocytes, Mononuclear (PMID 29893964)
- the compound results in increased positive regulation of cell death, in Trophoblasts, Cells, Cultured (PMID 40434365)
- [Meloxicam results in decreased activity of PTGS2 protein] inhibits the reaction [the compound affects positive regulation of cell death], in Cell Line, Tumor (PMID 23416140)
- pyrazolanthrone inhibits the reaction [[the compound results in increased abundance of Reactive Oxygen Species] which affects positive regulation of cell death], in Cell Line, Tumor (PMID 23416140)
- SB 203580 inhibits the reaction [[the compound results in increased abundance of Reactive Oxygen Species] which affects positive regulation of cell death], in Cell Line, Tumor (PMID 23416140)
- U 0126 inhibits the reaction [[the compound results in increased abundance of Reactive Oxygen Species] which affects positive regulation of cell death], in Cell Line, Tumor (PMID 23416140)
- [AG 1879 co-treated with Fulvestrant] inhibits the reaction [the compound results in increased positive regulation of cell migration], in MCF-7 Cells (PMID 32956863)
- AG 1879 inhibits the reaction [the compound results in increased positive regulation of cell migration], in MCF-7 Cells (PMID 32956863)
- AG 1879 inhibits the reaction [the compound results in increased positive regulation of cell migration], in Mammary Glands, Human, Cell Line, Tumor (PMID 32956863)
- [[the compound co-treated with decamethrin co-treated with polymarcine co-treated with Glyphosate] results in decreased susceptibility to Cisplatin] which results in increased positive regulation of cell migration, in Neuroglia, Cell Line, Tumor (PMID 32800223)
- [[the compound co-treated with decamethrin co-treated with polymarcine co-treated with Glyphosate] results in decreased susceptibility to Fluorouracil] which results in increased positive regulation of cell migration, in Neuroglia, Cell Line, Tumor (PMID 32800223)
- [[the compound co-treated with decamethrin co-treated with polymarcine co-treated with Glyphosate] results in decreased susceptibility to Temozolomide] which results in increased positive regulation of cell migration, in Neuroglia, Cell Line, Tumor (PMID 32800223)
- [the compound co-treated with decamethrin co-treated with polymarcine co-treated with Glyphosate] results in increased positive regulation of cell migration, in Neuroglia, Cell Line, Tumor (PMID 32800223)
- the compound results in increased positive regulation of cell migration, in Mammary Glands, Human, Cell Line, Tumor (PMID 32956863)
- the compound results in increased positive regulation of cell migration, in MCF-7 Cells (PMID 32956863)
- Fulvestrant promotes the reaction [the compound results in increased positive regulation of cell migration], in MCF-7 Cells (PMID 32956863)
- 2-methyl-2H-pyrazole-3-carboxylic acid (2-methyl-4-o-tolylazophenyl)amide inhibits the reaction [the compound results in increased positive regulation of cell population proliferation], in MCF-7 Cells (PMID 32171938)
- 2-methyl-2H-pyrazole-3-carboxylic acid (2-methyl-4-o-tolylazophenyl)amide inhibits the reaction [the compound results in increased positive regulation of cell population proliferation], in Mammary Glands, Human, Cell Line, Tumor (PMID 32171938)
- the compound results in decreased positive regulation of cell population proliferation, in Lymphocytes, Cell Line, Tumor (PMID 26257840)
- the compound results in increased positive regulation of cell population proliferation, in Endometrium, Cell Line, Tumor (PMID 26079056)
- the compound results in increased positive regulation of cell population proliferation, in MCF-7 Cells (PMID 32171938)
- the compound results in increased positive regulation of cell population proliferation, in Mammary Glands, Human, Cell Line, Tumor (PMID 32171938)
- the compound results in increased positive regulation of cell population proliferation, in Neural Stem Cells, Astrocytes, Cell Line (PMID 31136966)
- NCEH1 mRNA promotes the reaction [the compound results in increased positive regulation of cell population proliferation], in MCF-7 Cells (PMID 32171938)
- NCEH1 mRNA promotes the reaction [the compound results in increased positive regulation of cell population proliferation], in Mammary Glands, Human, Cell Line, Tumor (PMID 32171938)
- Tamoxifen inhibits the reaction [the compound results in increased positive regulation of cell population proliferation], in MCF-7 Cells (PMID 32171938)
- Tamoxifen inhibits the reaction [the compound results in increased positive regulation of cell population proliferation], in Mammary Glands, Human, Cell Line, Tumor (PMID 32171938)
- the compound results in increased positive regulation of endothelial tube morphogenesis, in Endothelial Cells, Cell Line (PMID 32526215)
- [AG 1879 co-treated with Fulvestrant] inhibits the reaction [the compound results in increased positive regulation of epithelial to mesenchymal transition], in MCF-7 Cells (PMID 32956863)
- AG 1879 inhibits the reaction [the compound results in increased positive regulation of epithelial to mesenchymal transition], in Mammary Glands, Human, Cell Line, Tumor (PMID 32956863)
- the compound results in increased positive regulation of epithelial to mesenchymal transition, in MCF-7 Cells (PMID 32956863)
- the compound results in increased positive regulation of epithelial to mesenchymal transition, in Mammary Glands, Human, Cell Line, Tumor (PMID 32956863)
- the compound affects positive regulation of ERK1 and ERK2 cascade, in Cell Line, Tumor (PMID 23416140)
- the compound results in increased positive regulation of hydrolase activity, in Neural Stem Cells, Cell Line, Tumor (PMID 36058312)
- the compound affects positive regulation of JNK cascade, in Cell Line, Tumor (PMID 23416140)
- the compound results in decreased positive regulation of mitochondrial membrane potential, in Neural Stem Cells, Cell Line, Tumor (PMID 26070385)
- the compound results in increased positive regulation of mitophagy, in Neural Stem Cells, Cell Line, Tumor (PMID 26070385)
- PINK1 protein promotes the reaction [the compound results in increased positive regulation of mitophagy], in Neural Stem Cells, Cell Line, Tumor (PMID 26070385)
- PRKN protein promotes the reaction [the compound results in increased positive regulation of mitophagy], in Neural Stem Cells, Cell Line, Tumor (PMID 26070385)
- the compound inhibits the reaction [[4-(5-benzo(1,3)dioxol-5-yl-4-pyridin-2-yl-1H-imidazol-2-yl)benzamide co-treated with LDN 193189] results in increased positive regulation of neurogenesis], in Induced Pluripotent Stem Cells (PMID 28112198)
- the compound results in increased positive regulation of NF-kappaB transcription factor activity, in Macrophages, Cell Line, Tumor (PMID 30978295)
- the compound affects positive regulation of oxidative stress-induced intrinsic apoptotic signaling pathway, in Cell Line, Tumor (PMID 23416140)
- the compound affects positive regulation of p38MAPK cascade, in Cell Line, Tumor (PMID 23416140)
- [AG 1879 co-treated with Fulvestrant] inhibits the reaction [the compound results in increased positive regulation of protein localization to nucleus], in MCF-7 Cells (PMID 32956863)
- [AG 1879 co-treated with Fulvestrant] inhibits the reaction [[the compound results in increased positive regulation of protein localization to nucleus] which affects the localization of SNAI2 protein], in MCF-7 Cells (PMID 32956863)
- the compound results in increased positive regulation of protein localization to nucleus, in MCF-7 Cells (PMID 32956863)
- [the compound results in increased positive regulation of protein localization to nucleus] which affects the localization of SNAI2 protein, in MCF-7 Cells (PMID 32956863)
- Acetylcysteine inhibits the reaction [the compound results in increased positive regulation of reactive oxygen species biosynthetic process], in Lymphocytes, Cell Line, Tumor (PMID 26257840)
- [the compound co-treated with decamethrin co-treated with polymarcine co-treated with Glyphosate] inhibits the reaction [Cisplatin results in increased positive regulation of reactive oxygen species biosynthetic process], in Neuroglia, Cell Line, Tumor (PMID 32800223)
- [the compound co-treated with decamethrin co-treated with polymarcine co-treated with Glyphosate] inhibits the reaction [Fluorouracil results in increased positive regulation of reactive oxygen species biosynthetic process], in Neuroglia, Cell Line, Tumor (PMID 32800223)
- [the compound co-treated with decamethrin co-treated with polymarcine co-treated with Glyphosate] inhibits the reaction [Temozolomide results in increased positive regulation of reactive oxygen species biosynthetic process], in Neuroglia, Cell Line, Tumor (PMID 32800223)
- the compound results in increased positive regulation of reactive oxygen species biosynthetic process, in Neural Stem Cells, Cell Line, Tumor (PMID 26070385, 29359425, 36058312)
- the compound results in increased positive regulation of reactive oxygen species biosynthetic process, in Lymphocytes, Cell Line, Tumor (PMID 26257840)
- the compound results in increased positive regulation of reactive oxygen species biosynthetic process, in Bronchi, Epithelial Cells, Cell Line (PMID 29359425)
- the compound results in increased positive regulation of reactive oxygen species biosynthetic process, in Lung, Cell Line, Tumor (PMID 29893964, 33078895)
- [the compound results in increased positive regulation of reactive oxygen species biosynthetic process] which results in increased abundance of Reactive Oxygen Species, in Lung, Cell Line, Tumor (PMID 29893964)
- the compound results in increased positive regulation of release of cytochrome c from mitochondria, in Cell Line, Tumor (PMID 23416140)
- the compound affects positive regulation of superoxide dismutase activity, in Lymphocytes, Cell Line, Tumor (PMID 26257840)
- 2-methyl-2H-pyrazole-3-carboxylic acid (2-methyl-4-o-tolylazophenyl)amide inhibits the reaction [[the compound affects prostaglandin metabolic process] which results in increased abundance of Dinoprostone], in MCF-7 Cells (PMID 34424684)
- 2-methyl-2H-pyrazole-3-carboxylic acid (2-methyl-4-o-tolylazophenyl)amide inhibits the reaction [[the compound affects prostaglandin metabolic process] which results in increased abundance of Dinoprostone], in Breast, Cell Line, Tumor (PMID 34424684)
- the compound affects prostaglandin metabolic process, in MCF-7 Cells (PMID 34424684)
- the compound affects prostaglandin metabolic process, in Breast, Cell Line, Tumor (PMID 34424684)
- [the compound affects prostaglandin metabolic process] which results in increased abundance of Dinoprostone, in MCF-7 Cells (PMID 34424684)
- [the compound affects prostaglandin metabolic process] which results in increased abundance of Dinoprostone, in Breast, Cell Line, Tumor (PMID 34424684)
- the compound results in decreased P-type sodium:potassium-exchanging transporter activity, in Erythrocytes (PMID 29736246)
- [Magnesium Chloride results in increased abundance of Magnesium] inhibits the reaction [the compound results in decreased P-type sodium:potassium-exchanging transporter activity], in Erythrocytes (PMID 29736246)
- the compound results in increased pyroptosis, in Skin, Keratinocytes, Cell Line (PMID 26435000)
- MitoTEMPO inhibits the reaction [the compound results in increased pyroptosis], in Skin, Keratinocytes, Cell Line (PMID 26435000)
- Acetylcysteine inhibits the reaction [the compound results in increased reactive oxygen species biosynthetic process], in Retina, Cell Line (PMID 24979751)
- the compound results in increased reactive oxygen species biosynthetic process, in Skin, Keratinocytes, Cell Line (PMID 26435000)
- the compound results in increased reactive oxygen species biosynthetic process, in Retina, Cell Line (PMID 24979751)
- the compound results in increased reactive oxygen species biosynthetic process, in A549 Cells (PMID 28887667)
- the compound results in increased reactive oxygen species biosynthetic process, in Neurons, Cell Line, Tumor (PMID 30835941)
- the compound results in increased reactive oxygen species biosynthetic process, in A549 Cells, Mitochondria (PMID 30981936)
- MitoTEMPO inhibits the reaction [the compound results in increased reactive oxygen species biosynthetic process], in Skin, Keratinocytes, Cell Line (PMID 26435000)
- NFE2L2 protein inhibits the reaction [the compound results in increased reactive oxygen species biosynthetic process], in Neurons, Cell Line, Tumor (PMID 30835941)
- PON2 mutant form promotes the reaction [the compound results in increased reactive oxygen species biosynthetic process], in Retina, Cell Line (PMID 24979751)
- the compound affects reactive oxygen species metabolic process, in Fetus, Mesencephalon, Cell Line, Transformed (PMID 29859868)
- the compound affects reactive oxygen species metabolic process, in MCF-7 Cells, Intracellular Space (PMID 35457321)
- the compound affects reactive oxygen species metabolic process, in Breast, Cell Line, Tumor, Intracellular Space (PMID 35457321)
- the compound affects reactive oxygen species metabolic process, in Breast, Cell Line, Tumor, Extracellular Fluid (PMID 35457321)
- [the compound affects reactive oxygen species metabolic process] which results in decreased abundance of Reactive Oxygen Species, in MCF-7 Cells, Intracellular Space (PMID 35457321)
- [the compound affects reactive oxygen species metabolic process] which results in decreased abundance of Reactive Oxygen Species, in Breast, Cell Line, Tumor, Intracellular Space (PMID 35457321)
- [the compound affects reactive oxygen species metabolic process] which results in increased abundance of Reactive Oxygen Species, in Fetus, Mesencephalon, Cell Line, Transformed (PMID 29859868)
- the compound results in increased reactive oxygen species metabolic process, in Placenta, Cell Line, Tumor (PMID 23850137)
- the compound affects regulation of base-excision repair, in Bronchi, Epithelial Cells, Cell Line (PMID 29359425)
- the compound affects regulation of base-excision repair, in Neural Stem Cells, Cell Line, Tumor (PMID 29359425)
- the compound affects regulation of mitochondrial membrane potential, in Skin, Keratinocytes, Cell Line (PMID 26435000)
- the compound affects regulation of mitochondrial membrane potential, in A549 Cells, Mitochondria (PMID 30981936)
- the compound affects regulation of mitochondrial membrane potential, in Fetus, Mesencephalon, Cell Line, Transformed, Mitochondrial Membranes (PMID 29859868)
- the compound affects regulation of nitric oxide biosynthetic process, in MCF-7 Cells (PMID 32526215)
- the compound affects regulation of reactive oxygen species metabolic process, in Cell Line, Tumor (PMID 23416140)
- pyrazolanthrone inhibits the reaction [the compound affects regulation of reactive oxygen species metabolic process], in Cell Line, Tumor (PMID 23416140)
- SB 203580 inhibits the reaction [the compound affects regulation of reactive oxygen species metabolic process], in Cell Line, Tumor (PMID 23416140)
- U 0126 inhibits the reaction [the compound affects regulation of reactive oxygen species metabolic process], in Cell Line, Tumor (PMID 23416140)
- the compound affects renal system process, in Serum (PMID 34200920)
- PON1 protein polymorphism affects the reaction [the compound results in decreased respiratory system process], in Lung (PMID 31981688)
- [PON1 protein polymorphism affects response to organophosphorus] which affects the susceptibility to the compound, in Body Regions (PMID 31981688)
- [CHD8 protein affects the susceptibility to the compound] which affects S-adenosylhomocysteine metabolic process, in Neural Stem Cells, Cell Line (PMID 34259569)
- [[CHD8 protein affects the susceptibility to the compound] which affects S-adenosylhomocysteine metabolic process] which affects the abundance of S-Adenosylhomocysteine, in Neural Stem Cells, Cell Line (PMID 34259569)
- [CHD8 protein affects the susceptibility to the compound] which affects S-adenosylmethionine metabolic process, in Neural Stem Cells, Cell Line (PMID 34259569)
- [[CHD8 protein affects the susceptibility to the compound] which affects S-adenosylmethionine metabolic process] which affects the abundance of S-Adenosylmethionine, in Neural Stem Cells, Cell Line (PMID 34259569)
- PON1 protein polymorphism affects the reaction [the compound results in increased saliva secretion], in Mouth (PMID 31981688)
- the compound results in increased superoxide anion generation, in A549 Cells, Mitochondria (PMID 30981936)
- the compound results in decreased synapse organization, in Induced Pluripotent Stem Cells, Neural Stem Cells, Neurons (PMID 33011216)
- [CHD8 protein affects the susceptibility to the compound] which affects tryptophan metabolic process, in Neural Stem Cells, Cell Line (PMID 34259569)
- [[CHD8 protein affects the susceptibility to the compound] which affects tryptophan metabolic process] which affects the abundance of Tryptophan, in Neural Stem Cells, Cell Line (PMID 34259569)
- the compound affects visual perception, in Eye (PMID 27773359)

Compound: Chlorpyrifos (MeSH D004390)
